Reaction: (S)-4-amino-5-oxopentanoate + NADP(+) + a tRNAglu = L-Glutamyl-tRNA(Glu) + NADPH
Not balanced or not checked.

The same reaction in each source database:
- SABIO-RK: H+ + NADPH + L-Glutamyl-tRNA(Glu) = NADP+ + tRNA(Glu) + (S)-4-Amino-5-oxopentanoate

Names: glutamyl-tRNA reductase
EC numbers: 1.2.1.70 (glutamyl-tRNA reductase)
Source identifiers: SABIO-RK 9145
MetaNetX MNXR145078
